Pathway: IMP biosynthesis via de novo pathway
Organism: Yersinia pseudotuberculosis serotype O:1b (strain IP 31758)

Class: Purine metabolism

Sub-pathway: 5-amino-1-(5-phospho-D-ribosyl)imidazole from N(2)-formyl-N(1)-(5-phospho-D-ribosyl)glycinamide
Step 2 of 2: Phosphoribosylformylglycinamidine cyclo-ligase, gene purM (YpsIP31758_1234), UniProt A7FG37, EC 6.3.3.1
  2-formamido-N(1)-(5-O-phospho-beta-D-ribosyl)acetamidine + ATP = 5-amino-1-(5-phospho-beta-D-ribosyl)imidazole + ADP + phosphate + H(+) [RHEA:23032]
  Location: Cytoplasm
  Evidence for the pathway: by sequence model

Sub-pathway: 5-amino-1-(5-phospho-D-ribosyl)imidazole-4-carboxamide from 5-amino-1-(5-phospho-D-ribosyl)imidazole-4-carboxylate
Step 1 of 2: Phosphoribosylaminoimidazole-succinocarboxamide synthase, gene purC (YpsIP31758_1249), UniProt A7FG51, EC 6.3.2.6
  5-amino-1-(5-phospho-D-ribosyl)imidazole-4-carboxylate + L-aspartate + ATP = (2S)-2-[5-amino-1-(5-phospho-beta-D-ribosyl)imidazole-4-carboxamido]succinate + ADP + phosphate + 2 H(+) [RHEA:22628]
  Evidence for the pathway: by sequence model

Sub-pathway: 5-formamido-1-(5-phospho-D-ribosyl)imidazole-4-carboxamide from 5-amino-1-(5-phospho-D-ribosyl)imidazole-4-carboxamide (10-formyl THF route)
Step 1 of 1: Bifunctional purine biosynthesis protein PurH, gene purH (YpsIP31758_3843), UniProt A7FNG6, EC 2.1.2.3, 3.5.4.10
  (6R)-10-formyltetrahydrofolate + 5-amino-1-(5-phospho-beta-D-ribosyl)imidazole-4-carboxamide = 5-formamido-1-(5-phospho-D-ribosyl)imidazole-4-carboxamide + (6S)-5,6,7,8-tetrahydrofolate [RHEA:22192]
  IMP + H2O = 5-formamido-1-(5-phospho-D-ribosyl)imidazole-4-carboxamide [RHEA:18445]
  Evidence for the pathway: by sequence model

Sub-pathway: IMP from 5-formamido-1-(5-phospho-D-ribosyl)imidazole-4-carboxamide
Step 1 of 1: Bifunctional purine biosynthesis protein PurH, gene purH (YpsIP31758_3843), UniProt A7FNG6, EC 2.1.2.3, 3.5.4.10
  (6R)-10-formyltetrahydrofolate + 5-amino-1-(5-phospho-beta-D-ribosyl)imidazole-4-carboxamide = 5-formamido-1-(5-phospho-D-ribosyl)imidazole-4-carboxamide + (6S)-5,6,7,8-tetrahydrofolate [RHEA:22192]
  IMP + H2O = 5-formamido-1-(5-phospho-D-ribosyl)imidazole-4-carboxamide [RHEA:18445]
  Evidence for the pathway: by sequence model
